One subsystem of iECUMN_1333, a genome-scale metabolic model of Escherichia coli UMN026: 132 reactions and 49 genes.

1. 3-oxoacyl-[acyl-carrier-protein] reductase (n-C4:0), EC 1.1.1.100
   Acetoacetyl-ACP + H+ + NADPH <=> (3R)-3-Hydroxyacyl-[acyl-carrier protein] + NADP+  (cytosol)
   Genes: fabG [ECUMN_1268]

2. 3-hydroxyacyl-[acyl-carrier-protein] dehydratase (n-C4:0), EC 4.2.1.58
   (3R)-3-Hydroxyacyl-[acyl-carrier protein] => But-2-enoyl-[acyl-carrier protein] + H2O  (cytosol)
   Genes: fabA [ECUMN_1143] or fabZ [ECUMN_0177]

3. Enoyl-[acyl-carrier-protein] reductase (NADH) (n-C4:0), EC 2.3.1.-
   But-2-enoyl-[acyl-carrier protein] + H+ + NADH => Butyryl-ACP (n-C4:0ACP) + NAD+  (cytosol)
   Genes: fabI [ECUMN_1592]

4. 3-oxoacyl-[acyl-carrier-protein] synthase (n-C6:0), EC 2.3.1.86
   Butyryl-ACP (n-C4:0ACP) + H+ + Malonyl-[acyl-carrier protein] => 3-Oxohexanoyl-[acyl-carrier protein] + Acyl carrier protein + CO2  (cytosol)
   Genes: fabF [ECUMN_1270] or fabB [ECUMN_2663]

5. 3-oxoacyl-[acyl-carrier-protein] reductase (n-C6:0), EC 2.3.1.86, 2.3.1.-, 2.3.1.85, 1.1.1.100
   3-Oxohexanoyl-[acyl-carrier protein] + H+ + NADPH <=> (R)-3-Hydroxyhexanoyl-[acyl-carrier protein] + NADP+  (cytosol)
   Genes: fabG [ECUMN_1268]

6. 3-hydroxyacyl-[acyl-carrier-protein] dehydratase (n-C6:0), EC 2.3.1.85, 4.2.1.58, 2.3.1.86, 4.2.1.59, 2.3.1.-
   (R)-3-Hydroxyhexanoyl-[acyl-carrier protein] => H2O + Trans-Hex-2-enoyl-[acyl-carrier protein]  (cytosol)
   Genes: fabA [ECUMN_1143] or fabZ [ECUMN_0177]

7. Enoyl-[acyl-carrier-protein] reductase (NADH) (n-C6:0), EC 2.3.1.-
   H+ + NADH + Trans-Hex-2-enoyl-[acyl-carrier protein] => Hexanoyl-ACP (n-C6:0ACP) + NAD+  (cytosol)
   Genes: fabI [ECUMN_1592]

8. 3-oxoacyl-[acyl-carrier-protein] synthase (n-C8:0), EC 2.3.1.86
   H+ + Hexanoyl-ACP (n-C6:0ACP) + Malonyl-[acyl-carrier protein] => 3-Oxooctanoyl-[acyl-carrier protein] + Acyl carrier protein + CO2  (cytosol)
   Genes: fabB [ECUMN_2663] or fabF [ECUMN_1270]

9. 3-oxoacyl-[acyl-carrier-protein] reductase (n-C8:0), EC 2.3.1.86, 2.3.1.-, 2.3.1.85, 1.1.1.100
   3-Oxooctanoyl-[acyl-carrier protein] + H+ + NADPH <=> (R)-3-Hydroxyoctanoyl-[acyl-carrier protein] + NADP+  (cytosol)
   Genes: fabG [ECUMN_1268]

10. 3-hydroxyacyl-[acyl-carrier-protein] dehydratase (n-C8:0), EC 2.3.1.85, 4.2.1.58, 2.3.1.86, 4.2.1.61, 4.2.1.59, 2.3.1.-
   (R)-3-Hydroxyoctanoyl-[acyl-carrier protein] => H2O + Trans-Oct-2-enoyl-[acyl-carrier protein]  (cytosol)
   Genes: fabA [ECUMN_1143] or fabZ [ECUMN_0177]

11. Enoyl-[acyl-carrier-protein] reductase (NADH) (n-C8:0), EC 2.3.1.-
   H+ + NADH + Trans-Oct-2-enoyl-[acyl-carrier protein] => NAD+ + Octanoyl-ACP (n-C8:0ACP)  (cytosol)
   Genes: fabI [ECUMN_1592]

12. 3-oxoacyl-[acyl-carrier-protein] synthase (n-C10:0), EC 2.3.1.86
   H+ + Malonyl-[acyl-carrier protein] + Octanoyl-ACP (n-C8:0ACP) => 3-Oxodecanoyl-[acyl-carrier protein] + Acyl carrier protein + CO2  (cytosol)
   Genes: fabB [ECUMN_2663] or fabF [ECUMN_1270]

13. 3-oxoacyl-[acyl-carrier-protein] reductase (n-C10:0), EC 2.3.1.86, 2.3.1.-, 2.3.1.85, 1.1.1.100
   3-Oxodecanoyl-[acyl-carrier protein] + H+ + NADPH <=> (R)-3-Hydroxydecanoyl-[acyl-carrier protein] + NADP+  (cytosol)
   Genes: fabG [ECUMN_1268]

14. 3-hydroxyacyl-[acyl-carrier-protein] dehydratase (n-C10:0), EC 2.3.1.85, 4.2.1.58, 4.2.1.60, 2.3.1.86, 4.2.1.61, 4.2.1.59, 2.3.1.-
   (R)-3-Hydroxydecanoyl-[acyl-carrier protein] => H2O + Trans-Dec-2-enoyl-[acyl-carrier protein]  (cytosol)
   Genes: fabA [ECUMN_1143] or fabZ [ECUMN_0177]

15. Enoyl-[acyl-carrier-protein] reductase (NADH) (n-C10:0), EC 2.3.1.-
   H+ + NADH + Trans-Dec-2-enoyl-[acyl-carrier protein] => Decanoyl-ACP (n-C10:0ACP) + NAD+  (cytosol)
   Genes: fabI [ECUMN_1592]

16. 3-oxoacyl-[acyl-carrier-protein] synthase (n-C12:0), EC 2.3.1.86
   Decanoyl-ACP (n-C10:0ACP) + H+ + Malonyl-[acyl-carrier protein] => 3-Oxododecanoyl-[acyl-carrier protein] + Acyl carrier protein + CO2  (cytosol)
   Genes: fabF [ECUMN_1270] or fabB [ECUMN_2663]

17. 3-oxoacyl-[acyl-carrier-protein] reductase (n-C12:0), EC 2.3.1.86, 2.3.1.-, 2.3.1.85, 1.1.1.100
   3-Oxododecanoyl-[acyl-carrier protein] + H+ + NADPH <=> (R)-3-Hydroxydodecanoyl-[acyl-carrier protein] + NADP+  (cytosol)
   Genes: fabG [ECUMN_1268]

18. 3-hydroxyacyl-[acyl-carrier-protein] dehydratase (n-C12:0), EC 2.3.1.85, 4.2.1.58, 4.2.1.60, 2.3.1.86, 4.2.1.61, 4.2.1.59, 2.3.1.-
   (R)-3-Hydroxydodecanoyl-[acyl-carrier protein] => H2O + Trans-Dodec-2-enoyl-[acyl-carrier protein]  (cytosol)
   Genes: fabZ [ECUMN_0177] or fabA [ECUMN_1143]

19. Enoyl-[acyl-carrier-protein] reductase (NADH) (n-C12:0), EC 2.3.1.-
   H+ + NADH + Trans-Dodec-2-enoyl-[acyl-carrier protein] => Dodecanoyl-ACP (n-C12:0ACP) + NAD+  (cytosol)
   Genes: fabI [ECUMN_1592]

20. 3-oxoacyl-[acyl-carrier-protein] synthase (n-C14:0), EC 2.3.1.86
   Dodecanoyl-ACP (n-C12:0ACP) + H+ + Malonyl-[acyl-carrier protein] => 3-Oxotetradecanoyl-[acyl-carrier protein] + Acyl carrier protein + CO2  (cytosol)
   Genes: fabB [ECUMN_2663] or fabF [ECUMN_1270]

21. 3-oxoacyl-[acyl-carrier-protein] reductase (n-C14:0), EC 2.3.1.86, 2.3.1.-, 2.3.1.85, 1.1.1.100
   3-Oxotetradecanoyl-[acyl-carrier protein] + H+ + NADPH <=> (R)-3-Hydroxytetradecanoyl-[acyl-carrier protein] + NADP+  (cytosol)
   Genes: fabG [ECUMN_1268]

22. 3-hydroxyacyl-[acyl-carrier-protein] dehydratase (n-C14:0), EC 2.3.1.85, 2.3.1.86, 4.2.1.61, 4.2.1.59, 2.3.1.-
   (R)-3-Hydroxytetradecanoyl-[acyl-carrier protein] => H2O + Trans-Tetradec-2-enoyl-[acyl-carrier protein]  (cytosol)
   Genes: fabA [ECUMN_1143] or fabZ [ECUMN_0177]

23. Enoyl-[acyl-carrier-protein] reductase (NADH) (n-C14:0), EC 2.3.1.-
   H+ + NADH + Trans-Tetradec-2-enoyl-[acyl-carrier protein] => Myristoyl-ACP (n-C14:0ACP) + NAD+  (cytosol)
   Genes: fabI [ECUMN_1592]

24. 3-oxoacyl-[acyl-carrier-protein] synthase (n-C16:0), EC 2.3.1.86
   H+ + Malonyl-[acyl-carrier protein] + Myristoyl-ACP (n-C14:0ACP) => 3-Oxohexadecanoyl-[acyl-carrier protein] + Acyl carrier protein + CO2  (cytosol)
   Genes: fabB [ECUMN_2663] or fabF [ECUMN_1270]

25. 3-oxoacyl-[acyl-carrier-protein] reductase (n-C16:0), EC 2.3.1.86, 2.3.1.-, 2.3.1.85, 1.1.1.100
   3-Oxohexadecanoyl-[acyl-carrier protein] + H+ + NADPH <=> R-3-hydroxypalmitoyl-[acyl-carrier protein] + NADP+  (cytosol)
   Genes: fabG [ECUMN_1268]

26. 3-hydroxyacyl-[acyl-carrier-protein] dehydratase (n-C16:0), EC 2.3.1.85, 2.3.1.86, 4.2.1.61, 4.2.1.59, 2.3.1.-
   R-3-hydroxypalmitoyl-[acyl-carrier protein] => H2O + Trans-Hexadec-2-enoyl-[acyl-carrier protein]  (cytosol)
   Genes: fabA [ECUMN_1143] or fabZ [ECUMN_0177]

27. Enoyl-[acyl-carrier-protein] reductase (NADH) (n-C16:0), EC 1.3.1.9
   H+ + NADH + Trans-Hexadec-2-enoyl-[acyl-carrier protein] => NAD+ + Palmitoyl-ACP (n-C16:0ACP)  (cytosol)
   Genes: fabI [ECUMN_1592]

28. 3-oxoacyl-[acyl-carrier-protein] synthase (n-C18:0), EC 2.3.1.41
   H+ + Malonyl-[acyl-carrier protein] + Palmitoyl-ACP (n-C16:0ACP) => 3-Oxooctadecanoyl-[acyl-carrier protein] + Acyl carrier protein + CO2  (cytosol)
   Genes: fabF [ECUMN_1270] or fabB [ECUMN_2663]

29. 3-oxoacyl-[acyl-carrier-protein] reductase (n-C18:0), EC 1.1.1.100
   3-Oxooctadecanoyl-[acyl-carrier protein] + H+ + NADPH <=> (R)-3-Hydroxyoctadecanoyl-[acyl-carrier protein] + NADP+  (cytosol)
   Genes: fabG [ECUMN_1268]

30. 3-hydroxyacyl-[acyl-carrier-protein] dehydratase (n-C18:0), EC 4.2.1.61, 4.2.1.-, 2.3.1.-
   (R)-3-Hydroxyoctadecanoyl-[acyl-carrier protein] => H2O + Trans-octadec-2-enoyl-[acyl-carrier protein]  (cytosol)
   Genes: fabA [ECUMN_1143] or fabZ [ECUMN_0177]

31. Enoyl-[acyl-carrier-protein] reductase (NADH) (n-C18:0), EC 1.3.1.9
   H+ + NADH + Trans-octadec-2-enoyl-[acyl-carrier protein] => NAD+ + Octadecanoyl-ACP (n-C18:0ACP)  (cytosol)
   Genes: fabI [ECUMN_1592]

32. Enoyl-[acyl-carrier-protein] reductase (NADPH) (n-C18:0), EC 1.3.1.10
   H+ + NADPH + Trans-octadec-2-enoyl-[acyl-carrier protein] => NADP+ + Octadecanoyl-ACP (n-C18:0ACP)  (cytosol)
   Genes: fabI [ECUMN_1592]

33. Acyl-[acyl-carrier-protein] synthetase (n-C14:0), EC 6.2.1.20
   Acyl carrier protein + ATP + Tetradecanoate (n-C14:0) => AMP + Myristoyl-ACP (n-C14:0ACP) + Diphosphate  (cytosol)
   Genes: aas [ECUMN_3163] and acpP [ECUMN_1269]

34. Fatty-acyl-ACP hydrolase, EC 3.1.2.14
   H2O + Myristoyl-ACP (n-C14:0ACP) => Acyl carrier protein + H+ + Tetradecanoate (n-C14:0)  (cytosol)
   Genes: acpH [ECUMN_0442]

35. Acyl-[acyl-carrier-protein] synthetase  (n-C14:1), EC 6.2.1.20
   Acyl carrier protein + ATP + Tetradecenoate (n-C14:1) => AMP + Diphosphate + Cis-tetradec-7-enoyl-[acyl-carrier protein] (n-C14:1)  (cytosol)
   Genes: aas [ECUMN_3163] and acpP [ECUMN_1269]

36. 3-oxoacyl-[acyl-carrier-protein] synthase (n-C16:1), EC 2.3.1.41
   H+ + Malonyl-[acyl-carrier protein] + Cis-tetradec-7-enoyl-[acyl-carrier protein] (n-C14:1) => 3-oxo-cis-palm-9-eoyl-[acyl-carrier protein] + Acyl carrier protein + CO2  (cytosol)
   Genes: fabB [ECUMN_2663]

37. 3-oxoacyl-[acyl-carrier-protein] reductase (n-C16:1), EC 1.1.1.100
   3-oxo-cis-palm-9-eoyl-[acyl-carrier protein] + H+ + NADPH => (R)-3-hydroxy-cis-palm-9-eoyl-[acyl-carrier protein] + NADP+  (cytosol)
   Genes: fabG [ECUMN_1268]

38. 3-hydroxyacyl-[acyl-carrier-protein] dehydratase (n-C16:1), EC 4.2.1.61
   (R)-3-hydroxy-cis-palm-9-eoyl-[acyl-carrier protein] => H2O + Trans-3-cis-9-palmitoleoyl-[acyl-carrier protein]  (cytosol)
   Genes: fabZ [ECUMN_0177] or fabA [ECUMN_1143]

39. Enoyl-[acyl-carrier-protein] reductase (NADH) (n-C16:1), EC 1.3.1.9
   H+ + NADH + Trans-3-cis-9-palmitoleoyl-[acyl-carrier protein] => Cis-hexadec-9-enoyl-[acyl-carrier protein] (n-C16:1) + NAD+  (cytosol)
   Genes: fabI [ECUMN_1592]

40. 3-oxoacyl-[acyl-carrier-protein] synthase (n-C18:1), EC 2.3.1.179
   H+ + Cis-hexadec-9-enoyl-[acyl-carrier protein] (n-C16:1) + Malonyl-[acyl-carrier protein] => 3-oxo-cis-vacc-11-enoyl-[acyl-carrier protein] + Acyl carrier protein + CO2  (cytosol)
   Genes: fabF [ECUMN_1270]

41. 3-oxoacyl-[acyl-carrier-protein] reductase (n-C18:1), EC 1.1.1.100
   3-oxo-cis-vacc-11-enoyl-[acyl-carrier protein] + H+ + NADPH => (R)-3-hydroxy-cis-vacc-11-enoyl-[acyl-carrier protein] + NADP+  (cytosol)
   Genes: fabG [ECUMN_1268]

42. 3-hydroxyacyl-[acyl-carrier-protein] dehydratase (n-C18:1), EC 4.2.1.61
   (R)-3-hydroxy-cis-vacc-11-enoyl-[acyl-carrier protein] => H2O + Trans-3-cis-11-vacceoyl-[acyl-carrier protein]  (cytosol)
   Genes: fabA [ECUMN_1143] or fabZ [ECUMN_0177]

43. Enoyl-[acyl-carrier-protein] reductase (NADH) (n-C18:1), EC 1.3.1.9
   H+ + NADH + Trans-3-cis-11-vacceoyl-[acyl-carrier protein] => NAD+ + Cis-octadec-11-enoyl-[acyl-carrier protein] (n-C18:1)  (cytosol)
   Genes: fabI [ECUMN_1592]

44. Enoyl-[acyl-carrier-protein] reductase (NADPH) (n-C18:1), EC 1.3.1.10
   H+ + NADPH + Trans-3-cis-11-vacceoyl-[acyl-carrier protein] => NADP+ + Cis-octadec-11-enoyl-[acyl-carrier protein] (n-C18:1)  (cytosol)
   Genes: fabI [ECUMN_1592]

45. Acyl-[acyl-carrier-protein] synthetase  (n-C16:0), EC 6.2.1.20
   Acyl carrier protein + ATP + Hexadecanoate (n-C16:0) => AMP + Palmitoyl-ACP (n-C16:0ACP) + Diphosphate  (cytosol)
   Genes: aas [ECUMN_3163] and acpP [ECUMN_1269]

46. Fatty-acyl-ACP hydrolase, EC 3.1.2.14
   H2O + Palmitoyl-ACP (n-C16:0ACP) => Acyl carrier protein + H+ + Hexadecanoate (n-C16:0)  (cytosol)
   Genes: acpH [ECUMN_0442]

47. Acyl-[acyl-carrier-protein] synthetase  (n-C16:1)
   Acyl carrier protein + ATP + Hexadecenoate (n-C16:1) => AMP + Cis-hexadec-9-enoyl-[acyl-carrier protein] (n-C16:1) + Diphosphate  (cytosol)
   Genes: aas [ECUMN_3163] and acpP [ECUMN_1269]

48. Fatty-acyl-ACP hydrolase, EC 3.1.2.14
   H2O + Cis-hexadec-9-enoyl-[acyl-carrier protein] (n-C16:1) => Acyl carrier protein + H+ + Hexadecenoate (n-C16:1)  (cytosol)
   Genes: acpH [ECUMN_0442]

49. Acyl-[acyl-carrier-protein] synthetase  (n-C18:1)
   Acyl carrier protein + ATP + Octadecenoate (n-C18:1) => AMP + Cis-octadec-11-enoyl-[acyl-carrier protein] (n-C18:1) + Diphosphate  (cytosol)
   Genes: aas [ECUMN_3163] and acpP [ECUMN_1269]

50. Acyl-[acyl-carrier-protein] synthetase  (n-C18:0), EC 6.2.1.20
   Acyl carrier protein + ATP + Octadecanoate (n-C18:0) => AMP + Octadecanoyl-ACP (n-C18:0ACP) + Diphosphate  (cytosol)
   Genes: aas [ECUMN_3163] and acpP [ECUMN_1269]

51. Acyl-[acyl-carrier-protein] synthetase  (n-C12:0), EC 6.2.1.
   Acyl carrier protein + ATP + Dodecanoate (n-C12:0) => AMP + Dodecanoyl-ACP (n-C12:0ACP) + Diphosphate  (cytosol)
   Genes: aas [ECUMN_3163] and acpP [ECUMN_1269]

52. Fatty-acyl-ACP hydrolase, EC 3.1.2.21
   Dodecanoyl-ACP (n-C12:0ACP) + H2O => Acyl carrier protein + Dodecanoate (n-C12:0) + H+  (cytosol)
   Genes: acpH [ECUMN_0442]

53. Acyl-[acyl-carrier-protein] synthetase  (n-C10:0), EC 6.2.1.20
   Acyl carrier protein + ATP + Decanoate (n-C10:0) => AMP + Decanoyl-ACP (n-C10:0ACP) + Diphosphate  (cytosol)
   Genes: aas [ECUMN_3163] and acpP [ECUMN_1269]

54. Fatty-acyl-ACP hydrolase, EC 3.1.2.21
   Decanoyl-ACP (n-C10:0ACP) + H2O => Acyl carrier protein + Decanoate (n-C10:0) + H+  (cytosol)
   Genes: acpH [ECUMN_0442]

55. Acyl-[acyl-carrier-protein] synthetase  (n-C8:0), EC 6.2.1.
   Acyl carrier protein + ATP + Octanoate (n-C8:0) => AMP + Octanoyl-ACP (n-C8:0ACP) + Diphosphate  (cytosol)
   Genes: aas [ECUMN_3163] and acpP [ECUMN_1269]

56. Fatty-acyl-ACP hydrolase, EC 3.1.2.21
   H2O + Octanoyl-ACP (n-C8:0ACP) => Acyl carrier protein + H+ + Octanoate (n-C8:0)  (cytosol)
   Genes: acpH [ECUMN_0442]

57. Enoyl-[acyl-carrier-protein] reductase (NADPH) (n-C16:1), EC 1.3.1.10
   H+ + NADPH + Trans-3-cis-9-palmitoleoyl-[acyl-carrier protein] => Cis-hexadec-9-enoyl-[acyl-carrier protein] (n-C16:1) + NADP+  (cytosol)
   Genes: fabI [ECUMN_1592]

58. Fatty-acyl-ACP hydrolase, EC 3.1.2.14
   H2O + Cis-tetradec-7-enoyl-[acyl-carrier protein] (n-C14:1) => Acyl carrier protein + H+ + Tetradecenoate (n-C14:1)  (cytosol)
   Genes: acpH [ECUMN_0442]

59. Enoyl-[acyl-carrier-protein] reductase (NADPH) (n-C16:0), EC 1.3.1.10
   H+ + NADPH + Trans-Hexadec-2-enoyl-[acyl-carrier protein] => NADP+ + Palmitoyl-ACP (n-C16:0ACP)  (cytosol)
   Genes: fabI [ECUMN_1592]

60. Enoyl-[acyl-carrier-protein] reductase (NADPH) (n-C14:0), EC 2.3.1.86
   H+ + NADPH + Trans-Tetradec-2-enoyl-[acyl-carrier protein] => Myristoyl-ACP (n-C14:0ACP) + NADP+  (cytosol)
   Genes: fabI [ECUMN_1592]

61. Enoyl-[acyl-carrier-protein] reductase (NADPH) (n-C12:0), EC 2.3.1.86
   H+ + NADPH + Trans-Dodec-2-enoyl-[acyl-carrier protein] => Dodecanoyl-ACP (n-C12:0ACP) + NADP+  (cytosol)
   Genes: fabI [ECUMN_1592]

62. Enoyl-[acyl-carrier-protein] reductase (NADPH) (n-C10:0), EC 2.3.1.86
   H+ + NADPH + Trans-Dec-2-enoyl-[acyl-carrier protein] => Decanoyl-ACP (n-C10:0ACP) + NADP+  (cytosol)
   Genes: fabI [ECUMN_1592]

63. Trans-2-decenoyl-ACP isomerase
   Trans-Dec-2-enoyl-[acyl-carrier protein] <=> Cis-dec-3-enoyl-[acyl-carrier protein] (n-C10:1)  (cytosol)
   Genes: fabA [ECUMN_1143]

64. 3-oxoacyl-[acyl-carrier-protein] synthase (n-C12:1), EC 2.3.1.41
   Cis-dec-3-enoyl-[acyl-carrier protein] (n-C10:1) + H+ + Malonyl-[acyl-carrier protein] => 3-oxo-cis-dodec-5-enoyl-[acyl-carrier protein] + Acyl carrier protein + CO2  (cytosol)
   Genes: fabB [ECUMN_2663]

65. 3-oxoacyl-[acyl-carrier-protein] reductase (n-C12:1), EC 1.1.1.100
   3-oxo-cis-dodec-5-enoyl-[acyl-carrier protein] + H+ + NADPH => (R)-3-hydroxy-cis-dodec-5-enoyl-[acyl-carrier protein] + NADP+  (cytosol)
   Genes: fabG [ECUMN_1268]

66. 3-hydroxyacyl-[acyl-carrier-protein] dehydratase (n-C12:1), EC 4.2.1.61
   (R)-3-hydroxy-cis-dodec-5-enoyl-[acyl-carrier protein] => H2O + Trans-3-cis-5-dodecenoyl-[acyl-carrier protein]  (cytosol)
   Genes: fabZ [ECUMN_0177] or fabA [ECUMN_1143]

67. Enoyl-[acyl-carrier-protein] reductase (NADPH) (n-C12:1), EC 1.3.1.10
   H+ + NADPH + Trans-3-cis-5-dodecenoyl-[acyl-carrier protein] => Cis-dodec-5-enoyl-[acyl-carrier protein] (n-C12:1) + NADP+  (cytosol)
   Genes: fabI [ECUMN_1592]

68. 3-oxoacyl-[acyl-carrier-protein] synthase (n-C14:1), EC 2.3.1.41
   Cis-dodec-5-enoyl-[acyl-carrier protein] (n-C12:1) + H+ + Malonyl-[acyl-carrier protein] => 3-oxo-cis-myristol-7-eoyl-[acyl-carrier protein] + Acyl carrier protein + CO2  (cytosol)
   Genes: fabB [ECUMN_2663]

69. 3-oxoacyl-[acyl-carrier-protein] reductase (n-C14:1), EC 1.1.1.100
   3-oxo-cis-myristol-7-eoyl-[acyl-carrier protein] + H+ + NADPH => (R)-3-hydroxy-cis-myristol-7-eoyl-[acyl-carrier protein] + NADP+  (cytosol)
   Genes: fabG [ECUMN_1268]

70. 3-hydroxyacyl-[acyl-carrier-protein] dehydratase (n-C14:1), EC 4.2.1.61
   (R)-3-hydroxy-cis-myristol-7-eoyl-[acyl-carrier protein] => H2O + Trans-3-cis-7-myristoleoyl-[acyl-carrier protein]  (cytosol)
   Genes: fabA [ECUMN_1143] or fabZ [ECUMN_0177]

71. Enoyl-[acyl-carrier-protein] reductase (NADH) (n-C14:1), EC 1.3.1.9
   H+ + NADH + Trans-3-cis-7-myristoleoyl-[acyl-carrier protein] => NAD+ + Cis-tetradec-7-enoyl-[acyl-carrier protein] (n-C14:1)  (cytosol)
   Genes: fabI [ECUMN_1592]

72. Enoyl-[acyl-carrier-protein] reductase (NADPH) (n-C14:1), EC 1.3.1.10
   H+ + NADPH + Trans-3-cis-7-myristoleoyl-[acyl-carrier protein] => NADP+ + Cis-tetradec-7-enoyl-[acyl-carrier protein] (n-C14:1)  (cytosol)
   Genes: fabI [ECUMN_1592]

73. Enoyl-[acyl-carrier-protein] reductase (NADH) (n-C12:1), EC 1.3.1.9
   H+ + NADH + Trans-3-cis-5-dodecenoyl-[acyl-carrier protein] => Cis-dodec-5-enoyl-[acyl-carrier protein] (n-C12:1) + NAD+  (cytosol)
   Genes: fabI [ECUMN_1592]

74. Enoyl-[acyl-carrier-protein] reductase (NADPH) (n-C8:0), EC 2.3.1.86
   H+ + NADPH + Trans-Oct-2-enoyl-[acyl-carrier protein] => NADP+ + Octanoyl-ACP (n-C8:0ACP)  (cytosol)
   Genes: fabI [ECUMN_1592]

75. Enoyl-[acyl-carrier-protein] reductase (NADPH) (n-C6:0), EC 2.3.1.86
   H+ + NADPH + Trans-Hex-2-enoyl-[acyl-carrier protein] => Hexanoyl-ACP (n-C6:0ACP) + NADP+  (cytosol)
   Genes: fabI [ECUMN_1592]

76. Enoyl-[acyl-carrier-protein] reductase (NADPH) (n-C4:0), EC 2.3.1.86
   But-2-enoyl-[acyl-carrier protein] + H+ + NADPH => Butyryl-ACP (n-C4:0ACP) + NADP+  (cytosol)
   Genes: fabI [ECUMN_1592]

77. D-alanine-D-alanine ligase (reversible), EC 6.3.2.4
   2 D-Alanine + ATP <=> ADP + D-Alanyl-D-alanine + H+ + Phosphate  (cytosol)
   Genes: ddlA [ECUMN_0418] or ddlB [ECUMN_0092]

78. UDP-N-acetylmuramoyl-L-alanyl-D-glutamyl-meso-2,6-diaminopimeloyl-D-alanyl-D-alanine synthetase, EC 6.3.2.10
   D-Alanyl-D-alanine + ATP + UDP-N-acetylmuramoyl-L-alanyl-D-gamma-glutamyl-meso-2,6-diaminopimelate => ADP + H+ + Phosphate + UDP-N-acetylmuramoyl-L-alanyl-D-glutamyl-meso-2,6-diaminopimeloyl-D-alanyl-D-alanine  (cytosol)
   Genes: murF [ECUMN_0086]

79. Phospho-N-acetylmuramoyl-pentapeptide-transferase (meso-2,6-diaminopimelate), EC 2.7.8.13
   Undecaprenyl phosphate + UDP-N-acetylmuramoyl-L-alanyl-D-glutamyl-meso-2,6-diaminopimeloyl-D-alanyl-D-alanine => Undecaprenyl-diphospho-N-acetylmuramoyl-L-alanyl-D-glutamyl-meso-2,6-diaminopimeloyl-D-alanyl-D-alanine + UMP  (cytosol)
   Genes: mraY [ECUMN_0087]

80. UDP-N-acetylglucosamine-N-acetylmuramyl-(pentapeptide)pyrophosphoryl-undecaprenol N-acetylglucosamine transferase, EC 2.4.1.227
   UDP-N-acetyl-D-glucosamine + Undecaprenyl-diphospho-N-acetylmuramoyl-L-alanyl-D-glutamyl-meso-2,6-diaminopimeloyl-D-alanyl-D-alanine => H+ + Undecaprenyl-diphospho-N-acetylmuramoyl-(N-acetylglucosamine)-L-ala-D-glu-meso-2,6-diaminopimeloyl-D-ala-D-ala + UDP  (cytosol)
   Genes: murG [ECUMN_0090]

81. Ethanolamine ammonia-lyase, EC 4.3.1.7
   Ethanolamine => Acetaldehyde + Ammonium  (cytosol)
   Genes: eutC [ECUMN_2761] and eutB [ECUMN_2762]

82. Fatty-acid-CoA ligase (decanoate transport via vectoral Co-A coupling)
   ATP [cytosol] + CoA [cytosol] + Decanoate (n-C10:0) [periplasm] + H+ [periplasm] => AMP [cytosol] + Decanoyl-CoA (n-C10:0CoA) [cytosol] + H+ [cytosol] + Diphosphate [cytosol]
   Genes: fadD [ECUMN_2097] or ydiD [ECUMN_1991]

83. Fatty-acid-CoA thioesterase (decanoate), EC 3.1.2.2
   Decanoyl-CoA (n-C10:0CoA) + H2O => CoA + Decanoate (n-C10:0) + H+  (cytosol)
   Genes: tesB [ECUMN_0492]

84. Fatty-acid-CoA ligase (dodecanoate transport via vectoral Co-A coupling)
   ATP [cytosol] + CoA [cytosol] + Dodecanoate (n-C12:0) [periplasm] + H+ [periplasm] => AMP [cytosol] + Dodecanoyl-CoA (n-C12:0CoA) [cytosol] + H+ [cytosol] + Diphosphate [cytosol]
   Genes: ydiD [ECUMN_1991] or fadD [ECUMN_2097]

85. Fatty-acid-CoA thioesterase (dodecanoate), EC 3.1.2.2
   Dodecanoyl-CoA (n-C12:0CoA) + H2O => CoA + Dodecanoate (n-C12:0) + H+  (cytosol)
   Genes: tesB [ECUMN_0492]

86. Fatty-acid-CoA ligase (tetradecanoate transport via vectoral Co-A coupling)
   ATP [cytosol] + CoA [cytosol] + H+ [periplasm] + Tetradecanoate (n-C14:0) [periplasm] => AMP [cytosol] + H+ [cytosol] + Diphosphate [cytosol] + Tetradecanoyl-CoA (n-C14:0CoA) [cytosol]
   Genes: ydiD [ECUMN_1991] or fadD [ECUMN_2097]

87. Fatty-acid-CoA thioesterase (tetradecanoate), EC 3.1.2.2
   H2O + Tetradecanoyl-CoA (n-C14:0CoA) => CoA + H+ + Tetradecanoate (n-C14:0)  (cytosol)
   Genes: tesB [ECUMN_0492]

88. Fatty-acid-CoA ligase (tetradecenoate transport via vectoral Co-A coupling)
   ATP [cytosol] + CoA [cytosol] + H+ [periplasm] + Tetradecenoate (n-C14:1) [periplasm] => AMP [cytosol] + H+ [cytosol] + Diphosphate [cytosol] + Tetradecenoyl-CoA (n-C14:1CoA) [cytosol]
   Genes: ydiD [ECUMN_1991] or fadD [ECUMN_2097]

89. Fatty-acid-CoA thioesterase (tetradecenoate)
   H2O + Tetradecenoyl-CoA (n-C14:1CoA) => CoA + H+ + Tetradecenoate (n-C14:1)  (cytosol)
   Genes: tesB [ECUMN_0492]

90. Fatty-acid-CoA ligase (hexadecanoate transport via vectoral Co-A coupling)
   ATP [cytosol] + CoA [cytosol] + H+ [periplasm] + Hexadecanoate (n-C16:0) [periplasm] => AMP [cytosol] + H+ [cytosol] + Palmitoyl-CoA (n-C16:0CoA) [cytosol] + Diphosphate [cytosol]
   Genes: ydiD [ECUMN_1991] or fadD [ECUMN_2097]

91. Fatty-acid-CoA thioesterase (hexadecanoate), EC 3.1.2.22, 3.1.2.2
   H2O + Palmitoyl-CoA (n-C16:0CoA) => CoA + H+ + Hexadecanoate (n-C16:0)  (cytosol)
   Genes: tesB [ECUMN_0492]

92. Fatty-acid-CoA ligase (hexadecenoate transport via vectoral Co-A coupling)
   ATP [cytosol] + CoA [cytosol] + H+ [periplasm] + Hexadecenoate (n-C16:1) [periplasm] => AMP [cytosol] + H+ [cytosol] + Hexadecenoyl-CoA (n-C16:1CoA) [cytosol] + Diphosphate [cytosol]
   Genes: fadD [ECUMN_2097] or ydiD [ECUMN_1991]

93. Fatty-acid-CoA thioesterase (hexadecenoate)
   H2O + Hexadecenoyl-CoA (n-C16:1CoA) => CoA + H+ + Hexadecenoate (n-C16:1)  (cytosol)
   Genes: tesB [ECUMN_0492]

94. Fatty-acid-CoA ligase (octadecanoate transport via vectoral Co-A coupling)
   ATP [cytosol] + CoA [cytosol] + H+ [periplasm] + Octadecanoate (n-C18:0) [periplasm] => AMP [cytosol] + H+ [cytosol] + Diphosphate [cytosol] + Stearoyl-CoA (n-C18:0CoA) [cytosol]
   Genes: ydiD [ECUMN_1991] or fadD [ECUMN_2097]

95. Fatty-acid-CoA thioesterase (octadecanoate), EC 3.1.2.2
   H2O + Stearoyl-CoA (n-C18:0CoA) => CoA + H+ + Octadecanoate (n-C18:0)  (cytosol)
   Genes: tesB [ECUMN_0492]

96. Fatty-acid-CoA ligase (octadecenoate transport via vectoral Co-A coupling)
   ATP [cytosol] + CoA [cytosol] + H+ [periplasm] + Octadecenoate (n-C18:1) [periplasm] => AMP [cytosol] + H+ [cytosol] + Octadecenoyl-CoA (n-C18:1CoA) [cytosol] + Diphosphate [cytosol]
   Genes: fadD [ECUMN_2097] or ydiD [ECUMN_1991]

97. Fatty-acid-CoA thioesterase (octadecenoate)
   H2O + Octadecenoyl-CoA (n-C18:1CoA) => CoA + H+ + Octadecenoate (n-C18:1)  (cytosol)
   Genes: tesB [ECUMN_0492]

98. Fatty-acid-CoA ligase (hexanoate transport via vectoral Co-A coupling)
   ATP [cytosol] + CoA [cytosol] + H+ [periplasm] + Hexanoate (n-C6:0) [periplasm] => AMP [cytosol] + H+ [cytosol] + Hexanoyl-CoA (n-C6:0CoA) [cytosol] + Diphosphate [cytosol]
   Genes: fadD [ECUMN_2097] or ydiD [ECUMN_1991]

99. Fatty-acid-CoA thioesterase (hexanoate)
   H2O + Hexanoyl-CoA (n-C6:0CoA) => CoA + H+ + Hexanoate (n-C6:0)  (cytosol)
   Genes: tesB [ECUMN_0492]

100. Fatty-acid-CoA ligase (octanoate transport via vectoral Co-A coupling)
   ATP [cytosol] + CoA [cytosol] + H+ [periplasm] + Octanoate (n-C8:0) [periplasm] => AMP [cytosol] + H+ [cytosol] + Octanoyl-CoA (n-C8:0CoA) [cytosol] + Diphosphate [cytosol]
   Genes: fadD [ECUMN_2097] or ydiD [ECUMN_1991]

101. Fatty-acid-CoA thioesterase (octanoate)
   H2O + Octanoyl-CoA (n-C8:0CoA) => CoA + H+ + Octanoate (n-C8:0)  (cytosol)
   Genes: tesB [ECUMN_0492]

102. Glucosamine-1-phosphate N-acetyltransferase, EC 2.3.1.4, 2.3.1.157
   Acetyl-CoA + D-Glucosamine 1-phosphate => N-Acetyl-D-glucosamine 1-phosphate + CoA + H+  (cytosol)
   Genes: glmU [ECUMN_4260]

103. UDP-N-acetylglucosamine diphosphorylase, EC 2.7.7.23
   N-Acetyl-D-glucosamine 1-phosphate + H+ + UTP => Diphosphate + UDP-N-acetyl-D-glucosamine  (cytosol)
   Genes: glmU [ECUMN_4260]

104. UDP-N-acetylglucosamine:undecaprenylphosphate N-acetylglucosamine -1-phosphate transferase
   UDP-N-acetyl-D-glucosamine + Undecaprenyl phosphate => UMP + Undecaprenyl diphospho N-acetyl-glucosamine  (cytosol)
   Genes: rfe [ECUMN_4309]

105. UDP-N-acetyl-D-mannosaminuronic acid transferase, EC 2.4.1.180
   UDP-N-acetyl-D-mannosaminouronate + Undecaprenyl diphospho N-acetyl-glucosamine => H+ + UDP + Undecaprenyl-diphospho-N-acetylglucosamine-N-acetylmannosaminuronate  (cytosol)
   Genes: rffM [ECUMN_4320]

106. DTDP-N-4-acetamido-4,6-dideoxy-D-galactose transferase, EC 2.4.1.325
   DTDP-4-acetamido-4,6-dideoxy-D-galactose + Undecaprenyl-diphospho-N-acetylglucosamine-N-acetylmannosaminuronate => DTDP + H+ + Undecaprenyl-diphospho N-acetylglucosamine-N-acetylmannosaminuronate-N-acetamido-4,6-dideoxy-D-galactose  (cytosol)
   Genes: rffT [ECUMN_4318]

107. UDP-N-acetylglucosamine 2-epimerase, EC 5.1.3.14
   UDP-N-acetyl-D-glucosamine <=> UDP-N-acetyl-D-mannosamine  (cytosol)
   Genes: rffE [ECUMN_4311]

108. UDP-N-acetyl-D-mannosamine oxidoreductase, EC 1.1.1.336
   H2O + 2 NAD+ + UDP-N-acetyl-D-mannosamine => 3 H+ + 2 NADH + UDP-N-acetyl-D-mannosaminouronate  (cytosol)
   Genes: rffD [ECUMN_4312]

109. UDP-N-acetylglucosamine 1-carboxyvinyltransferase, EC 2.5.1.7
   Phosphoenolpyruvate + UDP-N-acetyl-D-glucosamine => Phosphate + UDP-N-acetyl-3-O-(1-carboxyvinyl)-D-glucosamine  (cytosol)
   Genes: murA [ECUMN_3669]

110. UDP-N-acetylenolpyruvoylglucosamine reductase, EC 1.3.1.98
   H+ + NADPH + UDP-N-acetyl-3-O-(1-carboxyvinyl)-D-glucosamine => NADP+ + UDP-N-acetylmuramate  (cytosol)
   Genes: murB [ECUMN_4498_AT6]

111. UDP-N-acetylmuramoyl-L-alanine synthetase, EC 6.3.2.8
   L-Alanine + ATP + UDP-N-acetylmuramate => ADP + H+ + Phosphate + UDP-N-acetylmuramoyl-L-alanine  (cytosol)
   Genes: murC [ECUMN_0091]

112. UDP-N-acetylmuramoyl-L-alanyl-D-glutamate synthetase, EC 6.3.2.9
   ATP + D-Glutamate + UDP-N-acetylmuramoyl-L-alanine => ADP + H+ + Phosphate + UDP-N-acetylmuramoyl-L-alanyl-D-glutamate  (cytosol)
   Genes: murD [ECUMN_0088]

113. UDP-N-acetylmuramoyl-L-alanyl-D-glutamyl-meso-2,6-diaminopimelate synthetase, EC 6.3.2.13
   Meso-2,6-Diaminoheptanedioate + ATP + UDP-N-acetylmuramoyl-L-alanyl-D-glutamate => ADP + H+ + Phosphate + UDP-N-acetylmuramoyl-L-alanyl-D-gamma-glutamyl-meso-2,6-diaminopimelate  (cytosol)
   Genes: murE [ECUMN_0085]

114. Glucose-1-phosphate thymidylyltransferase, EC 2.7.7.24
   DTTP + D-Glucose 1-phosphate + H+ => DTDPglucose + Diphosphate  (cytosol)
   Genes: rffH [ECUMN_4314]

115. DTDPglucose 4,6-dehydratase, EC 4.2.1.46
   DTDPglucose => DTDP-4-dehydro-6-deoxy-D-glucose + H2O  (cytosol)
   Genes: rffG [ECUMN_4313]

116. DTDP-4-amino-4,6-dideoxy-D-glucose transaminase, EC 2.6.1.59
   DTDP-4-dehydro-6-deoxy-D-glucose + L-Glutamate => 2-Oxoglutarate + DTDP-4-amino-4,6-dideoxy-D-galactose  (cytosol)
   Genes: rffA [ECUMN_4316]

117. DTDP-4-amino-4,6-dideoxy-D-glucose acetyltransferase, EC 2.3.1.210
   Acetyl-CoA + DTDP-4-amino-4,6-dideoxy-D-galactose => CoA + DTDP-4-acetamido-4,6-dideoxy-D-galactose + H+  (cytosol)
   Genes: rffC [ECUMN_4315]

118. UTP-glucose-1-phosphate uridylyltransferase (irreversible), EC 2.7.7.9, 2.7.7.64
   D-Glucose 1-phosphate + H+ + UTP => Diphosphate + UDPglucose  (cytosol)
   Genes: galU [ECUMN_1533]

119. UDPglucose 6-dehydrogenase, EC 1.1.1.22
   H2O + 2 NAD+ + UDPglucose => 3 H+ + 2 NADH + UDP-D-glucuronate  (cytosol)
   Genes: ugd [ECUMN_2370]

120. Glutamine-fructose-6-phosphate transaminase, EC 2.6.1.16
   D-Fructose 6-phosphate + L-Glutamine => D-Glucosamine 6-phosphate + L-Glutamate  (cytosol)
   Genes: glmS [ECUMN_4259]

121. Phosphoglucosamine mutase, EC 5.4.2.10
   D-Glucosamine 1-phosphate <=> D-Glucosamine 6-phosphate  (cytosol)
   Genes: glmM [ECUMN_3656]

122. Glutamate racemase, EC 5.1.1.3
   D-Glutamate <=> L-Glutamate  (cytosol)
   Genes: murI [ECUMN_4498]

123. Myo-inositol 1-phosphatase, EC 3.1.3.25
   H2O + 1D-myo-Inositol 1-phosphate => Myo-Inositol + Phosphate  (cytosol)
   Genes: suhB [ECUMN_2853]

124. Undecaprenyl-diphosphatase
   H2O + Undecaprenyl diphosphate => H+ + Phosphate + Undecaprenyl phosphate  (cytosol)
   Genes: ybjG [ECUMN_1031] or pgpB [ECUMN_1580] or bacA [ECUMN_3540]

125. Undecaprenyl phosphate 4-amino-4-deoxy L-arabinose synthase
   Undecaprenyl phosphate + Uridine 5''-diphospho-{beta}-4-deoxy-4-amino-L-arabinose => Undecaprenyl phosphate-4-amino-4-deoxy-L-arabinose + UDP  (cytosol)
   Genes: yfbF [ECUMN_2595]

126. Undecaprenyl-diphosphatase (periplasm)
   H2O + Undecaprenyl diphosphate => H+ + Phosphate + Undecaprenyl phosphate  (periplasm)
   Genes: pgpB [ECUMN_1580] or bacA [ECUMN_3540] or ybjG [ECUMN_1031]

127. GDP-4-dehydro-6-deoxy-D-mannose epimerase, EC 5
   GDP-4-dehydro-6-deoxy-D-mannose => GDP-4-oxo-L-fucose  (cytosol)
   Genes: fcl [ECUMN_2388]

128. GDP-4-oxo-L-fucose reductase, EC 1.1.1.271
   GDP-4-oxo-L-fucose + H+ + NADPH => GDP-L-fucose + NADP+  (cytosol)
   Genes: fcl [ECUMN_2388]

129. GDP-mannose mannosyl hydrolase
   GDP-D-mannose + H2O => GDP + H+ + D-Mannose  (cytosol)
   Genes: nudD [ECUMN_2387]

130. GDP-mannose phyrophosphatase, EC 3.6.1.-, 3.6.1.21
   GDP-D-mannose + H2O => GMP + 2 H+ + D-Mannose 1-phosphate  (cytosol)
   Genes: yffH [ECUMN_2779]

131. Mannose-1-phosphate guanylyltransferase (GDP), EC 2.7.7.22
   GDP + H+ + D-Mannose 1-phosphate => GDP-D-mannose + Phosphate  (cytosol)
   Genes: cpsB [ECUMN_2385]

132. GDP-D-mannose dehydratase, EC 4.2.1.47
   GDP-D-mannose => GDP-4-dehydro-6-deoxy-D-mannose + H2O  (cytosol)
   Genes: gmd [ECUMN_2389]

Genes: fabB, fabF, fabA, fabZ, aas, acpP, rffT, fabG, rfe, rffM, ddlA, ddlB, fabI, acpH, tesB, eutC, eutB, fadD, ydiD, glmU, rffH, galU, fcl, nudD, yffH, glmS, murI, gmd, cpsB, mraY, suhB, glmM, rffC, rffA, rffG, murE, rffD, rffE, murA, murG, murD, murC, murB, ybjG, pgpB, bacA, ugd, murF, yfbF

Subsystem: Cell Envelope Biosynthesis